Text mining of the figure suggests these Homo sapiens genes: SUFU, GLI2, GLI3, KIF7, SMO
Text mining of the figure suggests these Mus musculus genes: tip, Sufu, Gli2, Gli3, Kif7

Caption: a. Primary cilia on progenitor cells the mouse neuroepithelium at embryonic day 10.5 (E10.5) visualized by scanning electron microscopy.b. Primary cilium of cultured mouse embryonic fibroblast formed during Go/G1 of the cell cycle. Staining of acetylated α-tubulin (green) labels the axonemal microtubule, and γ-tubulin staining (red) labels the basal body. Nucleus is labeled by DAPI in blue. Scale bars = 5 μm.c. Core Hedgehog components localize to the primary cilium. Hh ligand inhibits Patched localization to the cilium and promotes Smoothened accumulation in the ciliary membrane. GLI transcription factors, Suppressor of Fused (SUFU) and KIF7 are enriched in the cilia tip compartment upon Hh stimulation []. Dissociation of the GLI-SUFU complex is required for maximal activation of the Hh pathway [,]. Protein Kinase A (PKA) is required for phosphorylation and proteolytic processing to GLI to form transcriptional repressors [,]. PKA resides at the base of cilia in neuroepithelial cells [], but is found within the ciliary compartment in mIMCD3 cells and cholangiocytes [,]. The activity of PKA may be coupled to an orphan G-protein coupled receptor GPR161, which can increase intracellular cAMP when activated. Like PTCH1, GPR161 localization to the ciliary membrane is negatively controlled by Hh ligand []. Correct localizations of membrane-bound cilia proteins depend on both active transport through IFT trains/BBSome and diffusion.
Paper: Microtubule motors drive Hedgehog signaling in primary cilia. Mu He, et al. Trends Cell Biol. ;27(2):110-125. PMC5258846, F1
Pathway figure: Microtubule motors drive Hedgehog signaling in primary cilia
